Target: ARAF
Organism: Homo sapiens
Identifier: Q96II5

Regulation collected from pathway and interaction resources:
Binding partners, no direction known: MAP2K2 [HuRI, IntAct; PMID 32296183]

Intercellular roles and location: intracellular
NetPath pathways: Epidermal growth factor receptor (EGFR)